indole-3-acetonitrile (Homo sapiens): relations recorded in HumanCyc
The pairs below are inferred automatically from reactions and complexes. Any citations are for those, not for the pair itself.

indole-3-acetonitrile is used to produce ammonium; indole-3-acetate.